Iba57 (MGI:MGI:3041174)
Organism: Mus musculus
Type: Gene Ontology causal activity model

Other statements:
- Iba57 (located in mitochondrion) [PMID 18614015]